Relations of Homo sapiens EXOC2 in Comparative Toxicogenomics Database, through Pathway Commons
This database curates links between chemicals and genes. Its gene-to-gene pairs are inferred by rule, often only because both genes are linked to the same chemical, so the cited papers may not show a direct effect.

EXOC2 has its state changed by AQP7 [PMID 11972053, 32406909]; AQP9 [PMID 11972053, 19341753, 32406909]; AS3MT [PMID 28537708, 32406909]; CTSL [PMID 23968587, 32406909]; GSTO1 [PMID 16930657, 32406909]; PNP [PMID 12928150, 19248796, 32406909]; SLCO1B1 [PMID 16479312, 32406909].
EXOC2 is affected by (-)-epigallocatechin 3-gallate [PMID 22079256]; 2,2',4,4'-Tetrabromodiphenyl ether [PMID 31675489]; 2,4,6-tribromophenol [PMID 31675489]; 2,4-dibromophenyl 2,4,6-tribromophenyl ether [PMID 31675489]; 3,3',5,5'-tetrabromobisphenol A [PMID 31675489]; 4,4'-sulfonyldiphenol [PMID 34186270]; Arsenic [PMID 25304211]; Bisphenol B [PMID 34186270]; Delta(9)-tetrahydrocannabinol [PMID 18454173]; Enterolactone [PMID 19167446]; FR900359 [PMID 37730182]; Lactic Acid [PMID 30851411]; N(alpha)-methyl-L-tryptophan [PMID 31054353]; aflatoxin B1 [PMID 30157460]; aristolochic acid A [PMID 33212167]; arsenite(3-) [PMID 32406909]; benzo[a]pyrene [PMID 20106945, 21632981, 22316170, 27901495]; bisphenol A [PMID 31601247, 34186270]; butanal [PMID 26079696]; cadmium atom [PMID 23369406]; coumestrol [PMID 19167446]; decabromodiphenyl ether [PMID 31675489]; doxorubicin [PMID 29803840]; fulvestrant [PMID 31601247]; isobutanol [PMID 29432896].
EXOC2 is affected by ivermectin [PMID 32959892]; kojic acid [PMID 16595896]; nickel sulfate [PMID 22714537]; potassium chromate [PMID 22079256]; quercetin [PMID 21632981]; valproic acid [PMID 29154799].
EXOC2 is in a complex with G3BP1.